Transcription factor: Tfap2a (transcription factor AP-2, alpha)
Species: Mus musculus
Database: TRRUST v2
Content: regulatory links found by sentence-based text mining and checked by hand

Activated targets (4):
- Hoxa7 (homeobox A7): PMID 23660297
- Hoxa9 (homeobox A9): PMID 23660297
- Itpr1 (inositol 1,4,5-trisphosphate receptor 1): PMID 10095099
- Meis1 (Meis homeobox 1): PMID 23660297

Repressed targets (2):
- Vegfa (vascular endothelial growth factor A): PMID 14744778
- Cebpa (CCAAT/enhancer binding protein alpha): PMID 11050170

Targets, direction not stated (4):
- Apoe (apolipoprotein E): PMID 15181251
- Dmd (dystrophin, muscular dystrophy): PMID 19943855
- Kctd13 (potassium channel tetramerisation domain containing 13): PMID 15757666
- Lhcgr (luteinizing hormone/choriogonadotropin receptor): PMID 11174851
